Candidate Homo sapiens genes, from OCR of the figure and alias matching: ALOX5

Caption: Overview of Arachidonic acid metabolism in mammalian systems. AA can be metabolized via three major pathways, namely the Lipoxygenase pathway, Epoxygenase pathway and the Cyclooxygenase pathway.
Paper: Structure and Ligand Based Drug Design Strategies in the Development of Novel 5-LOX Inhibitors . Polamarasetty Aparoy, et al. Curr Med Chem. 2012 Aug;19(22):3763-3778. PMC3480706, F1
Pathway figure: Overview of Arachidonic acid metabolism in mammalian systems
